Organism: Bacillus subtilis 168
Source: SubtiWiki

Activated targets (2):
- mneS (BSU_06320), manganese (II) efflux pump: transcription activation
- mneP (BSU_05470), manganese (II) efflux pump: transcription activation

Repressed targets (5):
- mntH (BSU_04360), manganese transporter (proton symport))
Operon mntA-mntB-mntC-mntD
  - mntA (BSU_30770), manganese ABC transporter (binding protein)
  - mntB (BSU_30760), manganese ABC transporter (ATP-binding protein)
  - mntC (BSU_30750), manganese ABC transporter (membrane protein)
  - mntD (BSU_30740), manganese ABC transporter (permease)

Regulon: mntR regulon
transcriptional regulator (DtxR family)
Regulator gene: transcriptional regulator (hydrogen peroxide sensing, allosterically regulated by Mn2+)
Function: regulation of manganese transport
Locus: BSU_24520
